MNXR136337: anteisopentadecanoyl-cardiolipin synthase

Reaction: 2 Dianteisopentadecanoylphosphatidylglycerol (MNXM5125) = Anteisopentadecanoylcardiolipin (B. subtilis) (MNXM6176) + glycerol (MNXM89612)
Not balanced or not checked.
Compounds:
- Dianteisopentadecanoylphosphatidylglycerol (MNXM5125; seedM:cpd15726)
- Anteisopentadecanoylcardiolipin (B. subtilis) (MNXM6176; seedM:cpd15798)
- glycerol (MNXM89612; chebi:17754), C3H8O3, charge 0, SMILES OCC(O)CO

The same reaction in each source database:
- ModelSEED rxn10341 (anteisopentadecanoyl-cardiolipin synthase): 2 Dianteisopentadecanoylphosphatidylglycerol = Glycerol + Anteisopentadecanoylcardiolipin (B. subtilis)
